Pathway: bacterial cellulose biosynthesis
Organism: Salmonella paratyphi A (strain ATCC 9150 / SARB42)

Class: Glycan metabolism

Member: Probable diguanylate cyclase DgcQ, gene dgcQ (SPA0883), UniProt Q5PLI4, EC 2.7.7.65
  2 GTP = 3',3'-c-di-GMP + 2 diphosphate [RHEA:24898]
  Cofactors: Mg(2+)
  Location: Cell inner membrane; Multi-pass membrane protein
  Function: Catalyzes the synthesis of cyclic-di-GMP (c-di-GMP) via the condensation of 2 GTP molecules (By similarity). Cyclic-di-GMP is a second messenger which controls cell surface-associated traits in bacteria. Involved in the regulation of cellulose production (By similarity).
  Evidence for the pathway: by similarity
